# arabinoxylan arabinofuranohydrolase
KEGG ortholog K15921
Symbol: xynD
EC: 3.2.1.55

Reactions catalysed
* Arabinan + H2O <=> Arabinan + L-Arabinose (R01762)

Pathways
* Amino sugar and nucleotide sugar metabolism (map00520)
* Metabolic pathways (map01100)

Functional classification
* Enzymes > 3. Hydrolases > 3.2  Glycosylases > 3.2.1  Glycosidases, i.e. enzymes that hydrolyse O- and S-glycosyl compounds > 3.2.1.55  non-reducing end alpha-L-arabinofuranosidase

Genes in model organisms
* Bacillus subtilis subsp. subtilis 168: xynD

Cross-references
* GO: 0046556
* CAZy: CBM6 GH43

References
* Bourgois TM et al. Recombinant expression and characterization of XynD from Bacillus subtilis subsp. subtilis ATCC 6051: a GH 43 arabinoxylan arabinofuranohydrolase. Appl Microbiol Biotechnol 75:1309-17 (2007) PMID:17426966
